ALG1L6P (Homo sapiens): relations recorded in Comparative Toxicogenomics Database

ALG1L6P is affected by acrylamide [PMID 32763439].